One subsystem of iUMNK88_1353, a genome-scale metabolic model of Escherichia coli UMNK88: 1 reaction and 5 genes.

1. Salmochelin S4 Fe III transport via ton system extracellular
   H+ [periplasm] + Salmochelin-S4-Fe-III [extracellular space] => H+ [cytosol] + Salmochelin-S4-Fe-III [periplasm]
   Genes: (fepA [UMNK88_614] or UMNK88_2700) and (UMNK88_1582 and exbD [UMNK88_3760] and exbB [UMNK88_3761])

Subsystem: Transport Outer Membrane